Carotenoid synthesis pathway and key genes and metabolites regulating fruit color formation in bell pepper lines IL-Y, IL-O and IL-R
Integrated metabolome and transcriptome analysis provides clues to fruit color formation of yellow, orange, and red bell pepper. Qiqin Xue, et al. Sci Rep. 2024;14(NA). PMC11607079, F6

Carotenoid synthesis pathway and key genes and metabolites regulating fruit color formation in bell pepper lines IL-Y, IL-O and IL-R. Expression of key genes and TFs (Transcriptome) and metabolites (Metabolome) were showed on scaled level among samples YG, YM, OG, OM, RG and RM

Automatic matches of the figure's words to Homo sapiens gene names (unchecked): CTSL, NLN, GGPS1, MYB, SLC26A4, PTGDS, CHN2, NKX2-1, CCS
